SLC5A6 (Homo sapiens): relations recorded in Comparative Toxicogenomics Database
This database curates links between chemicals and genes. Its gene-to-gene pairs are inferred by rule, often only because both genes are linked to the same chemical, so the cited papers may not show a direct effect.

SLC5A6 has its expression controlled by FGF2 [PMID 37664457].
SLC5A6 is affected by (-)-epigallocatechin 3-gallate [PMID 22079256]; 17beta-estradiol [PMID 23019147, 31614463]; 2,3,7,8-tetrachlorodibenzodioxine [PMID 21570461, 22298810, 28922406]; 2,4-dinitrophenol [PMID 15561972]; 4-phenylbutyric acid [PMID 36005737]; Arsenic Trioxide [PMID 20458559]; CGP 52608 [PMID 28238834]; FR900359 [PMID 37730182]; aflatoxin B1 [PMID 27153756]; azide [PMID 15561972]; benzo[a]pyrene [PMID 27901495]; biotin [PMID 15561972]; bisphenol A [PMID 30903817, 37567409]; butanal [PMID 26079696]; calmidazolium [PMID 15561972]; chelerythrine [PMID 15561972]; cobalt dichloride [PMID 19320972]; copper(II) sulfate [PMID 19549813]; dicrotophos [PMID 28302478]; dioxygen [PMID 26516004]; genistein [PMID 23019147]; gramicidin S [PMID 15561972]; hydrogen peroxide [PMID 20044591]; isotretinoin [PMID 20436886]; mono(2-ethylhexyl) phthalate [PMID 36005737].
SLC5A6 is affected by ouabain [PMID 15561972]; p-chloromercuribenzenesulfonic acid [PMID 15561972]; paracetamol [PMID 29067470]; perfluorooctane-1-sulfonic acid [PMID 32790152]; perfluorooctanoic acid [PMID 32790152]; phorbol 13-acetate 12-myristate [PMID 15561972]; potassium chromate [PMID 22079256]; probenecid [PMID 15561972]; silicon dioxide [PMID 25895662]; sodium atom [PMID 10329687, 10516089, 15561972]; staurosporine [PMID 15561972]; trifluoperazine [PMID 15561972]; valproic acid [PMID 17963808, 25979313, 29154799].
SLC5A6 is in a complex with RORA.